Organism: Homo sapiens

Receptors in cell-cell communication lists:
- PLD2 (Phospholipase D2): listed by CellPhoneDB (via LIANA), CellTalkDB, EMBRACE (via LIANA), Guide to Pharmacology (via LIANA), LIANA consensus, LRdb, NicheNet v1, NicheNet v2, OmniPath ligrecextra, Ramilowski 2015, connectomeDB2020, iTALK; plasma membrane ligand; literature supported; stimulation; PMID 12519790, 10801846, 11373276
- CHRM3 (Muscarinic acetylcholine receptor M3): listed by Baccin 2019 (via LIANA), CellTalkDB, EMBRACE (via LIANA), LIANA consensus, LRdb, OmniPath ligrecextra, Ramilowski 2015, connectomeDB2020, iTALK; plasma membrane ligand; literature supported; PMID 12799371
- INSR (Insulin receptor): listed by CellTalkDB, EMBRACE (via LIANA), LIANA consensus, LRdb, NicheNet v1, OmniPath ligrecextra, Ramilowski 2015, connectomeDB2020, iTALK; plasma membrane ligand; literature supported; predicted; PMID 9197239
- CD4 (T-cell surface glycoprotein CD4): listed by NicheNet v1; predicted
- CD44 (CD44 antigen): listed by NicheNet v1; predicted
- FAS (Tumor necrosis factor receptor superfamily member 6): listed by NicheNet v1; predicted
- HMMR (Hyaluronan mediated motility receptor): listed by NicheNet v1; predicted
- ITGA4 (Integrin alpha-4): listed by NicheNet v1; predicted
- LRP5 (Low-density lipoprotein receptor-related protein 5): listed by NicheNet v1; predicted
- MYLK (Myosin light chain kinase, smooth muscle): listed by NicheNet v1; predicted
- OPRM1 (Mu-type opioid receptor): listed by NicheNet v1; predicted
- VCAM1 (Vascular cell adhesion protein 1): listed by NicheNet v1; predicted

Ligand: ARF1
Protein name: ADP-ribosylation factor 1